alpha-D-Glucosyl-1,6-alpha-D-glucosyl-1,6-alpha-D-glucosyl-1,3-1-O- alkyl-2-O-acylglycerol (cpd12639) in ModelSEED biochemistry

formula C22H36O19R2, charge 0, mass 606.0; SMILES *OCC(CO[C@H]1O[C@H](CO[C@H]2O[C@H](CO[C@H]3O[C@H](CO)[C@@H](O)[C@H](O)[C@H]3O)[C@@H](O)[C@H](O)[C@H]2O)[C@@H](O)[C@H](O)[C@H]1O)OC(*)=O

Synonyms: alpha-D-Glucosyl-1,6-alpha-D-glucosyl-1,6-alpha-D-glucosyl-1,3-1-O-alkyl-2-O-acylglycerol; alpha-D-glucosyl-(1->6)-alpha-D-glucosyl-(1->6)-alpha-D-glucosyl-(1->3)-1-alkyl-2-acylglycerol

KEGG C04909; ChEBI 16295

Consumed in:
- 3-phosphoadenylylsulfate + alpha-D-Glucosyl-1,6-alpha-D-glucosyl-1,6-alpha-D-glucosyl-1,3-1-O- alkyl-2-O-acylglycerol <=> Adenosine 3-5-bisphosphate + H+ + 6-Sulfo-alpha-D-glucosyl-1,6-alpha-D-glucosyl-1,6-alpha-D-glucosyl- 1,3-1-O-alkyl-2-O-acylglycerol (rxn06753, EC 2.8.2.19)
- 3-phosphoadenylylsulfate + alpha-D-Glucosyl-1,6-alpha-D-glucosyl-1,6-alpha-D-glucosyl-1,3-1-O- alkyl-2-O-acylglycerol <=> Adenosine 3-5-bisphosphate + H+ + 6-sulfo-alpha-D-glucosyl-(1->6)-alpha-D-glucosyl-(1->6)-alpha-D-glucosyl-(1->3)-1-alkyl-2-acylglycerol (rxn48821)